MNXR154643: Amob use

Reaction: NADH + S-Adenosyl-4-methylthio-2-oxobutanoate = S-methyl-5'-thioadenosine + 2-oxobutanoate + NAD(+)
Not balanced or not checked.
Compounds:
- NADH (MNXM10; chebi:57945), C21H27N7O14P2, charge -2, SMILES NC(=O)C1=CN([C@@H]2O[C@H](COP(=O)([O-])OP(=O)([O-])OC[C@H]3O[C@@H](N4C=NC5=C4N=CN=C5N)[C@H](O)[C@@H]3O)[C@@H](O)[C@H]2O)C=CC1
- S-Adenosyl-4-methylthio-2-oxobutanoate (MNXM733831; biggM:amob), C15H19N5O6S, charge -1, SMILES C[S](CCC(=O)C(=O)[O-])CC1OC(N2C=NC3=C2N=CN=C3N)C(O)C1O
- S-methyl-5'-thioadenosine (MNXM1101977; chebi:17509), C11H15N5O3S, charge 0, SMILES CSC[C@H]1O[C@@H](N2C=NC3=C2N=CN=C3N)[C@H](O)[C@@H]1O
- 2-oxobutanoate (MNXM159; chebi:16763), C4H5O3, charge -1, SMILES CCC(=O)C(=O)[O-]
- NAD(+) (MNXM8; chebi:57540), C21H26N7O14P2, charge -1, SMILES NC(=O)C1=CC=C[N+]([C@@H]2O[C@H](COP(=O)([O-])OP(=O)([O-])OC[C@H]3O[C@@H](N4C=NC5=C4N=CN=C5N)[C@H](O)[C@@H]3O)[C@@H](O)[C@H]2O)=C1

The same reaction in each source database:
- BiGG AMOB_use_m (Amob use): 2-Oxobutanoate + Nicotinamide adenine dinucleotide + 5-Methylthioadenosine = Nicotinamide adenine dinucleotide - reduced + S-Adenosyl-4-methylthio-2-oxobutanoate
